Reaction: a deacetylated peptidoglycan (MNXM11302) + acetate (MNXM26) = a peptidoglycan (MNXM732317) + H2O (WATER)
Mass and charge balanced.

The same reaction in each source database:
- MetaCyc: a peptidoglycan + H2O => a deacetylated peptidoglycan + acetate
- ModelSEED: H2O + Peptidoglycans = Acetate + Deacetylated-Peptidoglycan

Names: peptidoglycan GlcNAc deacetylase; BC1960; HP310; N-acetylglucosamine deacetylase; PG N-deacetylase; PgdA; RXN-11290.c; SpPgdA; peptidoglycan N-acetylglucosamine deacetylase; peptidoglycan deacetylase; peptidoglycan-N-acetylglucosamine amidohydrolase; peptidoglycan-N-acetylglucosamine deacetylase
EC numbers: 3.5.1.104 (peptidoglycan-N-acetylglucosamine deacetylase)
Source identifiers: MetaCyc RXN-11290, ModelSEED rxn21611
MetaNetX MNXR116834
